A KEGG ortholog group

Functional classification:
- KEGG Orthology (KO) > Brite Hierarchies > Protein families: genetic information processing > DNA repair and recombination proteins
- DNA repair and recombination proteins > Eukaryotic type > DSBR (double strand breaks repair) > NHEJ (non-homologous end-joining) > Other NHEJ factors

This ortholog is BEN domain-containing protein 4.
KEGG ortholog K27845
Symbol: BEND4

Genes in model organisms:
- Homo sapiens (human): BEND4
- Mus musculus (house mouse): Bend4
- Rattus norvegicus (rat): Bend4
- Danio rerio (zebrafish): bend4

References:
- Yao Y et al. Epigenetic silencing of BEND4, a novel DNA damage repair gene, is a synthetic lethal marker for ATM inhibitor in pancreatic cancer. Front Med 18:721-734 (2024) doi:10.1007/s11684-023-1053-3
- Genetic Variants May Play Role in Opioid Dependence. Am J Med Genet A 182:1296-1297 (2020) doi:10.1002/ajmg.a.61612
